Increased, proliferation of mesenchymal cells
Key event 1033, AOP-Wiki

Level of organisation: Cellular
Cell type: mesenchymal cell
Component: process mesenchymal cell proliferation (GO:0010463), object mesenchymal cell (CL:0008019), action increased
Upstream events: Increased, secretion of local growth factors
Downstream events: Increased, Firbrosarcoma; Increased, liposarcoma; Increased, hemagiosarcoma

Part of:
- PPARgamma activation leading to sarcomas in rats, mice, and hamsters (AOP 163, as key event)